MNXR167922: reaction in the MetaNetX namespace

Reaction: octanoyl-CoA (MNXM1093479) + 1-O-hexadecyl-2-acetyl-sn-glycerol (MNXM145538) = 1-O-hexadecyl-2-acetyl-3-octanoyl-sn-glycerol (MNXM146840) + CoA (MNXM727276)
Mass and charge balanced.
Compounds:
- octanoyl-CoA (MNXM1093479; chebi:57386), C29H46N7O17P3S, charge -4, SMILES CCCCCCCC(=O)SCCNC(=O)CCNC(=O)[C@H](O)C(C)(C)COP(=O)([O-])OP(=O)([O-])OC[C@H]1O[C@@H](N2C=NC3=C2N=CN=C3N)[C@H](O)[C@@H]1OP(=O)([O-])[O-]
- 1-O-hexadecyl-2-acetyl-sn-glycerol (MNXM145538; chebi:75936), C21H42O4, charge 0, SMILES CCCCCCCCCCCCCCCCOC[C@H](CO)OC(C)=O
- 1-O-hexadecyl-2-acetyl-3-octanoyl-sn-glycerol (MNXM146840; chebi:77682), C29H56O5, charge 0, SMILES CCCCCCCCCCCCCCCCOC[C@H](COC(=O)CCCCCCC)OC(C)=O
- CoA (MNXM727276; chebi:57287), C21H32N7O16P3S, charge -4, SMILES CC(C)(COP(=O)([O-])OP(=O)([O-])OC[C@H]1O[C@@H](N2C=NC3=C2N=CN=C3N)[C@H](O)[C@@H]1OP(=O)([O-])[O-])[C@@H](O)C(=O)NCCC(=O)NCCS

The same reaction in each source database:
- Rhea 41043: 1-O-hexadecyl-2-acetyl-sn-glycerol + octanoyl-CoA = 1-O-hexadecyl-2-acetyl-3-octanoyl-sn-glycerol + CoA
